En1 (MGI:MGI:95389)
Organism: Mus musculus
Type: Gene Ontology causal activity model

Annotated activities:
- En1 acts causally upstream of or within neuron differentiation (occurs in midbrain; results in acquisition of features of dopaminergic neuron) [PMID 15175251, PMID 15340832]
- En1 acts causally upstream of or within pigmentation (occurs in foot skin) [PMID 9362463]
- En1 acts causally upstream of or within positive regulation of transcription by RNA polymerase II [PMID 9102311]
- En1 acts causally upstream of or within limb development [PMID 23863478]
- En1 acts causally upstream of or within neuron differentiation (occurs in future midbrain; results in acquisition of features of serotonergic neuron) [PMID 15607945]
- En1 acts causally upstream of or within dorsal/ventral pattern formation (occurs in handplate) [PMID 9362463]
- En1 acts causally upstream of or within multicellular organism growth [PMID 23863478]
- En1 acts causally upstream of or within embryonic limb morphogenesis [PMID 8684466]
- En1 acts causally upstream of or within neuron development (occurs in midbrain; results in development of dopaminergic neuron) [PMID 11312297]
- En1 acts causally upstream of or within midbrain-hindbrain boundary development (results in development of future hindbrain) [PMID 15607945]
- En1 acts causally upstream of or within hindbrain development (results in development of future hindbrain) [PMID 15607945]
- En1 acts causally upstream of or within regulation of gene expression [PMID 23863478]
- En1 acts causally upstream of or within proximal/distal pattern formation (occurs in handplate apical ectodermal ridge) [PMID 9362463]
- En1 acts causally upstream of or within midbrain-hindbrain boundary development (results in development of future midbrain) [PMID 15607945]
- En1 acts causally upstream of or within embryonic forelimb morphogenesis [PMID 9362463]
- En1 acts causally upstream of or within neuron differentiation (occurs in midbrain; results in acquisition of features of CNS neuron (sensu Vertebrata)) [PMID 15340832]
- En1 acts causally upstream of or within dorsal/ventral pattern formation (occurs in limb) [PMID 8684466]
- En1 acts causally upstream of or within neuron development [PMID 23863478]
- En1 acts causally upstream of or within proximal/distal pattern formation (occurs in limb) [PMID 8684466]
- En1 acts causally upstream of or within midbrain development (results in development of midbrain) [PMID 15607945]
- En1 has protein binding; input Sfpq [PMID 23863478]